Target: HIC2
Organism: Homo sapiens
Identifier: Q96JB3
Protein name: Hypermethylated in cancer 2 protein

Regulation collected from pathway and interaction resources:
MYC (Myc proto-oncogene protein) activates HIC2 [SPIKE; PMID 17093053]
PDK2 ([Pyruvate dehydrogenase (acetyl-transferring)] kinase isozyme 2, mitochondrial) acts on HIC2 [HPRD, PhosphoPoint, SPIKE; PMID 16169070]
AR (Androgen receptor) regulates transcription of HIC2 [HTRIdb; PMID 20610535]
Binding partners, no direction known: ZBTB8A [HuRI, IntAct; PMID 32296183]

Intercellular roles and location: intracellular